Organism: Escherichia coli O157:H7

Sub-pathway: 4-aminobutanal from putrescine (transaminase route)
Step 1 of 1: Putrescine aminotransferase, gene patA (Z4426), UniProt Q8XAN1, EC 2.6.1.82, 2.6.1.29
  an alkane-alpha,omega-diamine + 2-oxoglutarate => an omega-aminoaldehyde + L-glutamate [RHEA:18217]
  putrescine + 2-oxoglutarate => 1-pyrroline + L-glutamate + H2O [RHEA:12268]
  cadaverine + 2-oxoglutarate => 5-aminopentanal + L-glutamate [RHEA:61624]
  Cofactors: pyridoxal 5'-phosphate
  Function: Catalyzes the aminotransferase reaction from putrescine to 2-oxoglutarate, leading to glutamate and 4-aminobutanal, which spontaneously cyclizes to form 1-pyrroline. This is the first step in one of two pathways for putrescine degradation, where putrescine is converted into 4-aminobutanoate (gamma-aminobutyrate or GABA) via 4-aminobutanal. Also functions as a cadaverine transaminase in a a L-lysine degradation pathway to succinate that proceeds via cadaverine, glutarate and L-2-hydroxyglutarate.
  Evidence for the pathway: by sequence model

Sub-pathway: 4-aminobutanoate from 4-aminobutanal
Step 1 of 1: Gamma-aminobutyraldehyde dehydrogenase, gene patD (Z2275), UniProt Q8X9W5, EC 1.2.1.19, 1.2.1.-
  4-aminobutanal + NAD(+) + H2O => 4-aminobutanoate + NADH + 2 H(+) [RHEA:19105]
  5-aminopentanal + NAD(+) + H2O => 5-aminopentanoate + NADH + 2 H(+) [RHEA:61632]
  Evidence for the pathway: by sequence model

Sub-pathway: 4-aminobutanoate from putrescine
Step 4 of 4: Gamma-glutamyl-gamma-aminobutyrate hydrolase, gene puuD (Z2490), UniProt Q8X7G2, EC 3.5.1.94
  4-(gamma-L-glutamylamino)butanoate + H2O = 4-aminobutanoate + L-glutamate [RHEA:19737]

Pathway: putrescine degradation (amine and polyamine degradation) in Escherichia coli O157:H7.
